MNXR105752: Y+LAT2 Utilized transport

Reaction: L-proline (MNXM114) [side 1] + Na(+) (MNXM27) [side 1] + L-cysteine (MNXM738068) [side 2] = L-proline (MNXM114) [side 2] + Na(+) (MNXM27) [side 2] + L-cysteine (MNXM738068) [side 1]
Mass and charge balanced. Transport between compartments.
Compounds:
- L-proline (MNXM114; chebi:60039), C5H9NO2, charge 0, SMILES O=C([O-])[C@@H]1CCC[NH2+]1
- Na(+) (MNXM27; chebi:29101), Na, charge 1, SMILES [Na+]
- L-cysteine (MNXM738068; chebi:35235), C3H7NO2S, charge 0, SMILES [NH3+][C@@H](CS)C(=O)[O-]

The same reaction in each source database:
- BiGG r1830 (Y+LAT2 Utilized transport): Sodium [cytosol] + L-Proline [cytosol] + L-Cysteine [extracellular] = L-Cysteine [cytosol] + Sodium [extracellular] + L-Proline [extracellular]
- VMH r1830: Sodium [extracellular] + L-cysteine [cytosol] + L-proline [extracellular] => Sodium [cytosol] + L-cysteine [extracellular] + L-proline [cytosol]
